Pathway figure: Models of Beta-barrel OMP assembly in Gram-negative bacteria, mitochondria, and chloroplasts
Paper: Assembly of the β-Barrel Outer Membrane Proteins in Gram-Negative Bacteria, Mitochondria, and Chloroplasts. Rajeev Misra. ISRN Mol Biol. 2012;2012:708203. PMC4890855, Figure 1
Candidate Homo sapiens genes, from OCR of the figure and alias matching: SAMM50, RHBDF2, PRPF6, OMP

Caption: Models of β-barrel OMP assembly in Gram-negative bacteria, mitochondria, and chloroplasts. In Gram-negative bacteria, such as Escherichia coli, the outer membrane proteins (OMPs) are synthesized in the cytoplasm (Cyt) as precursors with an N-terminal signal sequence. Precursor OMPs exit the cytoplasm via the inner membrane-localized Sec translocon (not shown). Cleavage of the signal sequence during the translocation process leads to the transient appearance of the mature nascent OMPs in the periplasm (Peri) where they interact with chaperones, such as SurA and Skp. The chaperones-bound OMPs are then offloaded to the BAM complex, which assembles and inserts them into the outer membrane (OM) as β-barrel proteins. Like in bacteria, OMPs are synthesized in the cytoplasm of eukaryotic cells. From there, OMPs are imported into the intermembrane space (IMS) via the TOM (mitochondria) and TOC (chloroplasts) complexes. In the IMS-side of the mitochondrial outer membrane, small Tim chaperones interact with the nascent OMPs and help their transfer to the SAM complex for assembly and insertion into the outer membrane as β-barrel proteins. The core component of the mitochondrial TOM complex, Tom40, is also a β-barrel OMP, whose biogenesis is dependent on additional assembly factors, including Mdm10, another β-barrel OMP. In case of chloroplasts, it is unclear whether after synthesis in the cytoplasm the nascent β-barrel OMPs are first imported into the IMS via the TOC complex for subsequent assembly or from the cytoplasm they interact directly with the Toc75-V, whose three POTRA domains are recently shown to be oriented towards the cytoplasm. Like small Tims of the mitochondrial IMS, Tic22 of chloroplasts may chaperone nascent β-barrel OMPs in the IMS if indeed they follow the IMS pathway. The oligomeric states of BamA, Sam50, and Toc75-V are arbitrarily drawn. See text for alternative protein/complex names. P and P1 to P5 denote the POTRA domains.
